EC 1.14.13.231: tetracycline 11a-monooxygenase (BRENDA)
Reaction: RH + [reduced NADPH-hemoprotein reductase] + O2 = ROH + [oxidized NADPH-hemoprotein reductase] + H2O
Class: Oxidoreductases > Acting on paired donors, with incorporation or reduction of molecular oxygen > With NADH or NADPH as one donor, and incorporation of one atom of oxygen into the other donor
Synonyms: BN1088_100004, tetracycline resistance protein from transposon Tn4351/Tn4400, tetracylcine resistance protein TetX, TetX, TetX family tetracycline inactivation enzyme, TetX2
MetaCyc pathways: tetracycline resistance

Yang, W.; Moore, I.F.; Koteva, K.P.; Bareich, D.C.; Hughes, D.W.; Wright, G.D. TetX is a flavin-dependent monooxygenase conferring resistance to tetracycline antibiotics (2004), J. Biol. Chem., 279, 52346-52352.
Organisms: Bacteroides fragilis, Bacteroides thetaiotaomicron
Protein: tetX2 (Q93L51) [Bacteroides thetaiotaomicron]
Reaction and mechanism: RH + [reduced NADPH-hemoprotein reductase] + O2 = ROH + [oxidized NADPH-hemoprotein reductase] + H2O (tetracycline substrates, initial monohydroxylation at position 11a followed by intramolecular cyclization and non-enzymatic breakdown to undefined products) [Bacteroides fragilis]
Natural substrates and products: chlortetracycline + NADPH + H+ + O2 -> 11a-hydroxychlortetracycline + NADP+ + H2O [Bacteroides thetaiotaomicron]; demeclocycline + NADPH + H+ + O2 -> 11a-hydroxydemeclocycline + NADP+ + H2O [Bacteroides thetaiotaomicron]; doxycycline + NADPH + H+ + O2 -> 11a-hydroxydoxycycline + NADP+ + H2O [Bacteroides thetaiotaomicron]; minocycline + NADPH + H+ + O2 -> 11a-hydroxyminocycline + NADP+ + H2O [Bacteroides thetaiotaomicron]; the enzyme shows a broad tetracycline antibiotic spectrum and a requirement for molecular oxygen and NADPH in antibiotic degradation. The tetracycline products are unstable at neutral pH, but mass spectral and NMR characterization under acidic conditions support initial monohydroxylation at position 11a followed by intramolecular cyclization and non-enzymatic breakdown to other undefined products [Bacteroides thetaiotaomicron]; tetracycline + NADPH + H+ + O2 -> 11a-hydroxytetracycline + NADP+ + H2O [Bacteroides thetaiotaomicron]
Substrates and products: chlortetracycline + reduced flavoprotein + O2 -> 11a-hydroxy-chlortetracycline + oxidized flavoprotein + H2O [Bacteroides fragilis]; demeclocycline + reduced flavoprotein + O2 -> 11a-hydroxy-demeclocycline + oxidized flavoprotein + H2O [Bacteroides fragilis]; doxycycline + reduced flavoprotein + O2 -> 11a-hydroxy-doxycycline + oxidized flavoprotein + H2O [Bacteroides fragilis]; minocycline + reduced flavoprotein + O2 -> 11a-hydroxy-minocycline + oxidized flavoprotein + H2O [Bacteroides fragilis]; tetracycline substrates, initial monohydroxylation at position 11a followed by intramolecular cyclization and non-enzymatic breakdown to undefined products [Bacteroides fragilis]; oxytetracycline + reduced flavoprotein + NADPH + O2 -> 11a-hydroxy-oxytetracycline + oxidized flavoprotein + H2O + NADP+ [Bacteroides fragilis]; tetracycline + reduced flavoprotein + O2 -> 11a-hydroxy-tetracycline + oxidized flavoprotein + H2O [Bacteroides fragilis]
Cofactors: FAD [Bacteroides fragilis]; NADPH [Bacteroides fragilis]
KM: 0.0199 mM for demeclocycline (pH 8.5) [Bacteroides fragilis]; 0.02 mM for demeclocycline (pH 8.5, temperature not specified in the publication) [Bacteroides thetaiotaomicron]; 0.028 mM for minocycline (pH 8.5, temperature not specified in the publication) [Bacteroides thetaiotaomicron]; 0.0284 mM for minocycline (pH 8.5) [Bacteroides fragilis]; 0.054 mM for tetracycline (pH 8.5) [Bacteroides fragilis]; 0.054 mM for tetracycline (pH 8.5, temperature not specified in the publication) [Bacteroides thetaiotaomicron]; 0.076 mM for oxytetracycline (pH 8.5) [Bacteroides fragilis]; 0.076 mM for alpha-doxycycline (pH 8.5, temperature not specified in the publication) [Bacteroides thetaiotaomicron]; 0.0837 mM for doxycycline (pH 8.5) [Bacteroides fragilis]; 0.084 mM for doxycycline (pH 8.5, temperature not specified in the publication) [Bacteroides thetaiotaomicron]; 0.11 mM for chlortetracycline (pH 8.5) [Bacteroides fragilis]; 0.11 mM for chlortetracycline (pH 8.5, temperature not specified in the publication) [Bacteroides thetaiotaomicron]; 0.133 mM for NADPH (pH 8.5) [Bacteroides fragilis]; 0.133 mM for NADPH (pH 8.5, temperature not specified in the publication) [Bacteroides thetaiotaomicron]
kcat: 0.12 s-1 for minocycline (pH 8.5) [Bacteroides fragilis]; 0.12 s-1 for minocycline (pH 8.5, temperature not specified in the publication) [Bacteroides thetaiotaomicron]; 0.2 s-1 for demeclocycline (pH 8.5) [Bacteroides fragilis]; 0.2 s-1 for demeclocycline (pH 8.5, temperature not specified in the publication) [Bacteroides thetaiotaomicron]; 0.3 s-1 for chlortetracycline (pH 8.5) [Bacteroides fragilis]; 0.3 s-1 for chlortetracycline (pH 8.5, temperature not specified in the publication) [Bacteroides thetaiotaomicron]; 0.32 s-1 for tetracycline (pH 8.5) [Bacteroides fragilis]; 0.32 s-1 for tetracycline (pH 8.5, temperature not specified in the publication) [Bacteroides thetaiotaomicron]; 0.63 s-1 for doxycycline (pH 8.5) [Bacteroides fragilis]; 0.63 s-1 for doxycycline (pH 8.5, temperature not specified in the publication) [Bacteroides thetaiotaomicron]; 1.11 s-1 for NADPH (pH 8.5) [Bacteroides fragilis]; 1.11 s-1 for NADPH (pH 8.5, temperature not specified in the publication) [Bacteroides thetaiotaomicron]; 1.3 s-1 for oxytetracycline (pH 8.5) [Bacteroides fragilis]; 1.3 s-1 for alpha-doxycycline (pH 8.5, temperature not specified in the publication) [Bacteroides thetaiotaomicron]
kcat/KM: 2.7 mM-1 s-1 for chlortetracycline (pH 8.5, temperature not specified in the publication) [Bacteroides thetaiotaomicron]; 4.1 mM-1 s-1 for minocycline (pH 8.5, temperature not specified in the publication) [Bacteroides thetaiotaomicron]; 5.9 mM-1 s-1 for tetracycline (pH 8.5, temperature not specified in the publication) [Bacteroides thetaiotaomicron]; 7.5 mM-1 s-1 for doxycycline (pH 8.5, temperature not specified in the publication) [Bacteroides thetaiotaomicron]; 8.3 mM-1 s-1 for NADPH (pH 8.5, temperature not specified in the publication) [Bacteroides thetaiotaomicron]; 10 mM-1 s-1 for demeclocycline (pH 8.5, temperature not specified in the publication) [Bacteroides thetaiotaomicron]; 17 mM-1 s-1 for alpha-doxycycline (pH 8.5, temperature not specified in the publication) [Bacteroides thetaiotaomicron]
Subunits: monomer (x * 44000, SDS-PAGE and deduced from gene sequence) [Bacteroides fragilis]
Molecular weight: 44000 Da (gel filtration) [Bacteroides fragilis]
pH optimum: 8.5 (assay at) [Bacteroides thetaiotaomicron]
Cloning: expression in Escherichia coli [Bacteroides fragilis, Bacteroides thetaiotaomicron]
Purification: recombinant protein, purified protein gives a yellow solution [Bacteroides fragilis]

Moore, I.F.; Hughes, D.W.; Wright, G.D. Tigecycline is modified by the flavin-dependent monooxygenase TetX (2005), Biochemistry, 44, 11829-11835.
Organisms: Bacteroides fragilis
Substrates and products: tigecycline + NADPH + H+ + O2 -> 11a-hydroxytigecycline + NADP+ + H2O
KM: 0.044 mM for tigecycline (pH 8.5, temperature not specified in the publication)
kcat: 0.36 s-1 for tigecycline (pH 8.5, temperature not specified in the publication)
kcat/KM: 8.3 mM-1 s-1 for tigecycline (pH 8.5, temperature not specified in the publication)
Function: physiological function (tigecycline is a substrate for TetX and bacterial strains containing the TetX gene are resistant to tigecycline due to the modification of tigecycline by TetX to form 11a-hydroxytigecycline, which has a weakened ability to inhibit protein translation compared with tigecycline. 11a-Hydroxytigecycline forms a weaker complex with magnesium than tigecycline, magnesium coordination is critical for binding tetracycline to the ribosome)

Volkers, G.; Damas, J.M.; Palm, G.J.; Panjikar, S.; Soares, C.M.; Hinrichs, W. Putative dioxygen-binding sites and recognition of tigecycline and minocycline in the tetracycline-degrading monooxygenase TetX (2013), Acta Crystallogr. Sect. D, 69, 1758-1767.
Organisms: Bacteroides thetaiotaomicron
Protein: tetX2 (Q93L51)
Substrates and products: minocycline + NADPH + H+ + O2 -> 11a-hydroxyminocycline + NADP+ + H2O; tigecycline + NADPH + H+ + O2 -> 11a-hydroxytigecycline + NADP+ + H2O
Cofactors: FAD
Crystal structure: in complex with tetracyclines minocycline and tigecycline at 2.18 and 2.30 A resolution, respectively. Both tetracyclines bind in a large tunnel-shaped active site in close contact to the cofactor FAD, preoriented for regioselective hydroxylation to 11alpha-hydroxytetracyclines. The bulky 9-tert-butylglycylamido substituent of tigecycline is solvent-exposed and does not interfere with TetX binding. In the TetX-minocycline complex a second binding site for a minocycline dimer is observed close to the active-site entrance. The putative dioxygen-binding cavities are located in the substrate-binding domain next to the active site
Names used: TetX family tetracycline inactivation enzyme; TetX2

Yu, Z.; Reichheld, S.E.; Cuthbertson, L.; Nodwell, J.R.; Davidson, A.R. Characterization of tetracycline modifying enzymes using a sensitive in vivo reporter system (2010), BMC Biochem., 11, 34.
Organisms: Bacteroides fragilis
Substrates and products: anhydrotetracycline + NADPH + H+ + O2 -> 11a-hydroxyanhydrotetracycline + NADP+ + H2O; chlorotetracycline + NADPH + H+ + O2 -> 11a-hydroxychlorotetracycline + NADP+ + H2O; doxycycline + NADPH + H+ + O2 -> 11a-hydroxydoxycycline + NADP+ + H2O
KM: 0.083 mM for doxycycline (presence of 0.0002% arabinose, pH not specified in the publication, temperature not specified in the publication); 0.11 mM for chlorotetracycline (presence of 0.0002% arabinose, pH not specified in the publication, temperature not specified in the publication); 0.13 mM for anhydrotetracycline (presence of 0.0002% arabinose, pH not specified in the publication, temperature not specified in the publication); 0.16 mM for anhydrotetracycline (presence of 0.02% arabinose, pH not specified in the publication, temperature not specified in the publication)
kcat: 0.3 s-1 for chlorotetracycline (presence of 0.0002% arabinose, pH not specified in the publication, temperature not specified in the publication); 0.4 s-1 for anhydrotetracycline (presence of 0.02% arabinose, pH not specified in the publication, temperature not specified in the publication); 0.6 s-1 for doxycycline (presence of 0.0002% arabinose, pH not specified in the publication, temperature not specified in the publication); 0.7 s-1 for anhydrotetracycline (presence of 0.0002% arabinose, pH not specified in the publication, temperature not specified in the publication)
Variants: D311A (mutation in a highly conserved residue in the FAD-binding site, inactive)
Cloning: expression in Escherichia coli
Application: analysis (construction of a sensitive fluorescent reporter system to detect and characterize the activity of enzymes that act upon the antibiotic, tetracycline and its derivatives. In this system, expression of the lux operon is regulated by the tetracycline repressor, TetR, which is expressed from the same plasmid under the control of an arabinose-inducible promoter. Addition of very low concentrations of tetracycline derivatives, well below growth inhibitory concentrations, result in luminescence production. Introduction of a plasmid expressing TetX, a tetracycline-inactivating enzyme, causes a marked loss in luminescence due to enzyme-mediated reduction in the intracellular tetracycline concentration)
Names used: TetX

Volkers, G.; Palm, G.J.; Weiss, M.S.; Wright, G.D.; Hinrichs, W. Structural basis for a new tetracycline resistance mechanism relying on the TetX monooxygenase (2011), FEBS Lett., 585, 1061-1066.
Organisms: Bacteroides thetaiotaomicron
Protein: tetX2 (Q93L51)
Cofactors: FAD (FAD is bound non-covalently in an elongated, so-called IN conformation with the adenine and isoalloxazine moieties distal to each other)
Crystal structure: structure determinations at 2.1 A resolution of native TetX and its complexes with tetracyclines. Domain 1 exhibits the Rossmann fold responsible for binding of the coenzyme FAD through its adenosine monophosphate component, which is linked to the flavin mononucleotide containing the catalytically active isoalloxazine moiety. The second domain with an extended 7-stranded beta-sheet is positioned like a shield on top of the flavin-binding domain covered by five alpha-helices and is responsible for substrate recognition. A long C-terminal alpha-helix stabilizes the association of the two domains
Names used: TetX family tetracycline inactivation enzyme; TetX2

Ghosh, S.; LaPara, T.M.; Sadowsky, M.J. Transformation of tetracycline by TetX and its subsequent degradation in a heterologous host (2015), FEMS Microbiol. Ecol., 91, fiv059.
Organisms: Sphingobacterium sp., Sphingobacterium sp. PM2-P1-29
Protein: A0A077XNF8 [Sphingobacterium sp., Sphingobacterium sp. PM2-P1-29]
Application: degradation (addition of Escherichia coli overexpressing TetX to soil bacterial enrichment cultures along with varying levels of tetracycline affects community-wide tetracycline resistance levels. Soil microbial communities develop lower levels of tetracycline resistance upon exposure to 25 microg/ml of tetracycline when an Escherichia coli expressing TetX is present (6% of cultivable bacteria are resistant to 40 microg/ml tetracycline). In the absence of TetX activity, a similar tetracycline exposure selects for greater levels of resistant bacteria in the soil microbial community (90% of cultivable bacteria are resistant to 40 microg/ml tetracycline)) [Sphingobacterium sp.]
Names used: BN1088_100004 [Sphingobacterium sp.]; TetX [Sphingobacterium sp.]

Speer, B.S.; Bedzyk, L.; Salyers, A.A. Evidence that a novel tetracycline resistance gene found on two Bacteroides transposons encodes an NADP-requiring oxidoreductase (1991), J. Bacteriol., 173, 176-183.
Organisms: Bacteroides fragilis
Protein: tetX (Q01911)
Substrates and products: tetracycline + NADPH + H+ + O2 -> 11a-hydroxytetracycline + NADP+ + H2O
Cofactors: NADPH (required)
Subunits: x * 43700, calculated
Molecular weight: 43700 Da (x * 43700, calculated)
Names used: tetracycline resistance protein from transposon Tn4351/Tn4400

Garcia-Echauri, S.A.; Cardineau, G.A. TETX: a novel nuclear selection marker for Chlamydomonas reinhardtii transformation (2015), Plant Methods, 11, 27.
Organisms: Enterobacteriaceae bacterium, Enterobacteriaceae bacterium SL1
Protein: I6YQD0 [Enterobacteriaceae bacterium, Enterobacteriaceae bacterium SL1]
Application: biotechnology (protocol for the nuclear transformation of Chlamydomonas reinhardtii using tetX as a selectable marker that confers stable resistance to tetracycline up to 100 microg/ml. TetX may be used to transform Chlamydomonas reinhardtii chloroplasts, related microalgae and other aerobic organisms sensitive to any tetracycline antibiotic) [Enterobacteriaceae bacterium]
Names used: tetracylcine resistance protein TetX [Enterobacteriaceae bacterium]

Walkiewicz, K.; Davlieva, M.; Wu, G.; Shamoo, Y. Crystal structure of Bacteroides thetaiotaomicron TetX2: A tetracycline degrading monooxygenase at 2.8 Å resolution (2011), Proteins, 79, 2335-2340.
Organisms: Bacteroides thetaiotaomicron
Protein: tetX2 (Q93L51)
Crystal structure: structure at 2.8 A resolution and comparison with that of the weakly homologous Pseudomonas fluorescens parahydroxybenzoate hydroxylase
Cloning: expression in Escherichia coli
Names used: TetX2

Besharati, M.; Hamedi, J.; Hosseinkhani, S.; Saber, R. A novel electrochemical biosensor based on TetX2 monooxygenase immobilized on a nano-porous glassy carbon electrode for tetracycline residue detection (2019), Bioelectrochemistry, 128, 66-73 .
Organisms: Bacteroides thetaiotaomicron
Protein: tetX2 (Q93L51)
Application: analysis (construction of an enzyme-based biosensor for sensitive determination of tetracycline using TetX2 immobilized on modified glassy carbon electrodes. The electrode as a biosensing interface based on the oxygen reduction peak current resuls in a linear range response from 0.5 to 5 microM with a detection limit of 18 nM)
Names used: TetX2